GSTA1 (Glutathione S-transferase A1, P08263), Homo sapiens

Lipid metabolism enzyme curated in SwissLipids (SLP:000001476). Curated reactions: 4.

- (13S)-hydroperoxy-(9Z,11E)-octadecadienoate + 2 glutathione => (13S)-hydroxy-(9Z,11E)-octadecadienoate  + glutathione disulfide + H2O [RHEA:48889]
- androst-5-ene-3,17-dione => androstenedione [RHEA:43937]
- 1 glutathione + 1 prostaglandin A2 => 1 prostaglandin A2-S-(R)-glutathione [RHEA:50797]
- 1 glutathione + 1 prostaglandin J2 => 1 prostaglandin J2-S-(R)-glutathione [RHEA:50805]